STK16 (Homo sapiens): relations recorded in Comparative Toxicogenomics Database
Pathway Commons computed the links between genes from records about chemicals. Many just mean that two genes share a chemical or a treatment in the cited papers.

STK16 is affected by 2,3,7,8-tetrachlorodibenzodioxine [PMID 22298810, 24680724]; CGP 52608 [PMID 28238834]; N(alpha)-methyl-L-tryptophan [PMID 31054353]; acrolein [PMID 32699268]; alpha-pinene [PMID 32699268]; amiodarone [PMID 19774075]; atrazine [PMID 22378314]; bisphenol A [PMID 22576693, 30816183, 32528016]; cadmium atom [PMID 35301059]; lead(0) [PMID 28903495]; methylmercury chloride [PMID 28001369]; nickel sulfate [PMID 22714537]; ozone [PMID 32699268]; quercetin [PMID 21632981]; sodium arsenite [PMID 29319823]; sunitinib [PMID 31533062]; volatile organic compound [PMID 32699268].
STK16 is in a complex with RORA.